RORC: pathway-derived functional interactions
Reactome functional interaction network. Organism: Homo sapiens.

- RORC acts on and is inhibited (-) by [activation, inhibition, same complex, shared input] NCOR1.
- RORC acts on and is inhibited (-) by [activation, inhibition] HDAC3, NR1D1.
- RORC is functionally linked, without direction, to [same complex, shared input] EP300, MED1, NCOR2, NRIP1, PPARGC1A.
- RORC is functionally linked, without direction, to [same reaction] RAI1, SIRT1.